Slc17a9 (MGI:MGI:1919107)
GO-CAM causal activity model. Organism: Mus musculus.

Annotated activities:
- Slc17a9 has ADP transmembrane transporter activity [sequence orthology: PMID 18375752]
- Slc17a9 has ATP transmembrane transporter activity [sequence orthology: PMID 18375752]
- Slc17a9 has guanine nucleotide transmembrane transporter activity [sequence orthology: PMID 18375752]
- Slc17a9 acts causally upstream of or within ATP transport [sequence orthology: PMID 18375752]
- Slc17a9 acts causally upstream of or within ATP export [sequence orthology: PMID 18375752]
- Slc17a9 acts causally upstream of or within guanine nucleotide transmembrane transport [sequence orthology: PMID 18375752]
- Slc17a9 acts causally upstream of or within ADP transport [sequence orthology: PMID 18375752]
Other statements:
- Slc17a9 (located in chromaffin granule membrane (part of adrenal gland)) [sequence orthology: PMID 18375752]
- Slc17a9 (located in chromaffin granule membrane (part of adrenal medulla)) [direct assay: PMID 18375752]
- Slc17a9 (located in secretory granule) [direct assay: PMID 18375752]